7,8-dihydroneopterin triphosphate biosynthesis in Mucuna pruriens var. utilis (Velvet bean) (Mucuna deeringiana)

Class: Cofactor biosynthesis

Sub-pathway: 7,8-dihydroneopterin triphosphate from GTP
Step 1 of 1: GTP cyclohydrolase 1, UniProt P51598, EC 3.5.4.16
  GTP + H2O = 7,8-dihydroneopterin 3'-triphosphate + formate + H(+) [RHEA:17473]
  Regulation: GTP shows a positive allosteric effect, and tetrahydrobiopterin inhibits the enzyme activity.
